Organism: Homo sapiens

Regulation collected from pathway and interaction resources:
1. HIPK1 (Homeodomain-interacting protein kinase 1) acts on [this gene product] [HPRD, PhosphoPoint, SPIKE; PMID 9748262, 16189514]
2. CSNK2A1 (Casein kinase II subunit alpha) activates [this gene product] [HPRD, HPRD-phos, PhosphoPoint, PhosphoSite, SIGNOR, iPTMnet; PMID 9858576]
3. HIPK2 (Homeodomain-interacting protein kinase 2) acts on [this gene product] [HPRD, PhosphoPoint; PMID 9748262]
4. JARID2 (Protein Jumonji) inhibits [this gene product] [HPRD, SIGNOR, Wang; PMID 15542826]
5. SMAD4 (SMAD family member 4) activates [this gene product] [BioGRID, Wang; PMID 21152044]
6. SUMO1 (Small ubiquitin-related modifier 1) activates [this gene product] [SPIKE; PMID 18579533]
7. Signalling regulators without a cited paper, each activates [this gene product]: BMP10, BMP2, BMP4, BMP5, BMP7, BMPR1A, BMPR2, MAP3K7, SMAD1, SMAD5, SMAD6, SMAD9 [Wang]
8. Signalling regulators without a cited paper, each inhibits [this gene product]: CHRD, NOG, NPPA [Wang]
9. GATA4 (Transcription factor GATA-4) induces transcription of [this gene product] [ExTRI, NTNU.Curated, Pavlidis2021; PMID 15843409, 23307821]
10. SMAD4 (SMAD family member 4) induces transcription of [this gene product] [IntAct, RegNetwork, TFactS, TRED, DoRothEA confidence A; PMID 14662776, 19736317]
11. ISL1 (Insulin gene enhancer protein ISL-1) induces transcription of [this gene product] [ExTRI, NTNU.Curated; PMID 15843409]
12. PBX1 (Pre-B-cell leukemia transcription factor 1) induces transcription of [this gene product] [Pavlidis2021; PMID 15944191]
13. SMAD1 (SMAD family member 1) induces transcription of [this gene product] [RegNetwork, TFactS, TRED, DoRothEA confidence D; PMID 14662776]
14. TBX20 (T-box transcription factor TBX20) induces transcription of [this gene product] [ExTRI, NTNU.Curated; PMID 15843409]
15. YY1 (Transcriptional repressor protein YY1) induces transcription of [this gene product] [Pavlidis2021; PMID 23307821]
16. Phosphorylation at Ser164 by CSNK2A1 [HPRD, PhosphoSite, SIGNOR; PMID 9858576]
17. Binding partners, no direction known: ATF2 [Cui2007, Wang]; CAMTA2 [HPRD, SPIKE; PMID 16678093, 17145710]; ELSPBP1 [Cui2007, Wang]; FOXH1 [HPRD, Wang; PMID 15363409]; GATA4 [Cui2007, HINT, HPRD, Wang; PMID 10075728, 10948187, 15542826, 9312027]; HAND1 [Cui2007, Wang]; HAND2 [Cui2007, Wang]; NFATC1 [Cui2007, Wang]; SRF [Cui2007, HPRD, Wang; PMID 8887666]; TBX5 [HINT, HPRD, IntAct, Lit-BM-17, SPIKE; PMID 11431700, 26926761, 12845333, 17145710]

Intercellular roles and location: intracellular

Target: NKX2-5
Identifier: P52952
Protein name: Homeobox protein Nkx-2.5